EC 1.17.2.3: formate dehydrogenase (cytochrome-c-553) (BRENDA)
Reaction: formate + 2 ferricytochrome c-553 = CO2 + 2 ferrocytochrome c-553 + H+
Class: Oxidoreductases > Acting on CH or CH2 groups > With a cytochrome as acceptor
Synonyms: dehydrogenase, formate (cytochrome), EC 1.2.2.3, FDH, Fdh2, Fdh3, FdhABC3, formate dehydrogenase, formate dehydrogenase (cytochrome)
MetaCyc pathways: lactate fermentation to acetate, CO2 and hydrogen (Desulfovibrionales); reductive glycine pathway of autotrophic CO2 fixation

Protein in Desulfovibrio vulgaris: studied in [Yagi 1979, Yagi 1969, ElAntak 2005]; structure investigation of wild-type and mutants [Sebban-Kreuzer 1998a]; overproducing the enzyme; structure investigation of wild-type and mutants [Sebban-Kreuzer 1998b]
Substrates and products in Desulfovibrio vulgaris: formate + ferricytochrome c-553 => CO2 + ferrocytochrome c-553 [Yagi 1979, Sebban-Kreuzer 1998a, Sebban-Kreuzer 1998b]; formate + ferricytochrome c-553 => CO2 + ferrocytochrome c-553 (yeast cytochrome c, ferricyanide and phenazine methosulfate can act as acceptors, not: NAD+, NADP+, FAD, FMN, cytochrome c3) [Yagi 1969]; formate + ferricytochrome c-553 -> CO2 + ferrocytochrome c-553 (the FDH2C subunit is needed for the reduction of ferricytochrome c-553) [ElAntak 2005]
Inhibitors (-) in Desulfovibrio vulgaris: KCN [Yagi 1969]; not: p-chloromercuribenzoate, idodoacetamide, sodium hypophosphite, EDTA or o-phenanthroline [Yagi 1969]
KM in Desulfovibrio vulgaris: 0.0074 mM for formate [Yagi 1969]
kcat in Desulfovibrio vulgaris: 1.13 s-1 for formate (K62E,K63E mutant) [Sebban-Kreuzer 1998a]; 1.85 s-1 for formate [Sebban-Kreuzer 1998a]; 1.92 s-1 for formate (K62E mutant) [Sebban-Kreuzer 1998a]
Source tissue in Desulfovibrio vulgaris: cell culture [ElAntak 2005]; cell culture (in contrast to FDH2 enzyme the FDH3 complex lacks the gamma subunit and is unable to reduce cytochrome c-553) [ElAntak 2005]
Variants in Desulfovibrio vulgaris: K62E (mutant of cytochrome c553 per site-directed mutagenesis with 3fold increased initial reaction velocity) [Sebban-Kreuzer 1998a]; K62E/K63E (mutant of cytochrome c553 per site-directed mutagenesis with decreased turnover and recognition of the enzyme, but 5fold increased initial reaction velocity) [Sebban-Kreuzer 1998a]; Y64A (detailed kinetics, reduced electron exchange with enzyme) [Sebban-Kreuzer 1998b]; Y64F (detailed kinetics, reduced electron exchange with enzyme) [Sebban-Kreuzer 1998b]; Y64L (detailed kinetics, reduced electron exchange with enzyme) [Sebban-Kreuzer 1998b]; Y64V (detailed kinetics, reduced electron exchange with enzyme) [Sebban-Kreuzer 1998b]
Molecular weight in Desulfovibrio vulgaris: MW of cytochrome c-553: 8160, SDS-PAGE [Yagi 1979]; MW of cytochrome c-553: 6500, gel filtration [Yagi 1969]
pH optimum in Desulfovibrio vulgaris: 6-7 (with K3Fe(CN)6 as acceptor) [Yagi 1969]; 8.3 [Sebban-Kreuzer 1998b]
pH range in Desulfovibrio vulgaris: 4.5-10 (pH 4.5: about 40% of activity maximum, pH 10: about 10% of activity maximum) [Yagi 1969]
Temperature optimum in Desulfovibrio vulgaris: 30 °C (assay at) [Yagi 1969]; 25 °C (assay at) [Sebban-Kreuzer 1998b]
Cloning in Desulfovibrio vulgaris: only the gamma subunit of the FDH2 complex (FDH2C) is cloned and expressed in Desulfovibrio desulfuricans [ElAntak 2005]
Purification in Desulfovibrio vulgaris: partial [Yagi 1979]; one chromatography step [ElAntak 2005]
Names used in Desulfovibrio vulgaris: Fdh2 [ElAntak 2005]; Fdh3 [ElAntak 2005]; formate dehydrogenase [ElAntak 2005]

Protein in Desulfovibrio desulfuricans: studied in [da Silva 2012]
Substrates and products in Desulfovibrio desulfuricans: formate + ferri-Ssc -> CO2 + ferro-Ssc (Ssc i.e. split-Soret cytochrome) [da Silva 2012]; formate + ferri-TpIc3 -> CO2 + ferro-TpIc3 (TpIc3 i.e. tetraheme type I cytochrome c3) [da Silva 2012]; formate + ferricytochrome c-553 -> CO2 + ferrocytochrome c-553 (highest rate for reduction by FdhABC3, much higher than that observed with other cytochromes i.e. TpIc3, Ssc, NhcA or Dsr) [da Silva 2012]; analysis of the Desulfovibrio desulfuricans ATCC 27774 genome shows that no cytochrome c-553 is present in this organism, thus the cytochrome c-553 is not a physiological redox partner of FDH and because cytochrome c-553 has a very high redox potentials in contrast to the low redox potentials of TpIc3 it is more likely that TpIc3 is involved in electron transfer from formate [da Silva 2012]
KM in Desulfovibrio desulfuricans: 0.0027 mM for Ferricytochrome c-553 (pH 7.6, 37°C) [da Silva 2012]; 0.0039 mM for ferri-TpIc3 (pH 7.6, 37°C) [da Silva 2012]; 0.013 mM for ferri-Ssc (pH 7.6, 37°C) [da Silva 2012]
kcat in Desulfovibrio desulfuricans: 17.1 s-1 for ferri-TpIc3 (pH 7.6, 37°C) [da Silva 2012]; 27 s-1 for ferri-Ssc (pH 7.6, 37°C) [da Silva 2012]; 239 s-1 for Ferricytochrome c-553 (pH 7.6, 37°C) [da Silva 2012]
kcat/KM in Desulfovibrio desulfuricans: 2100 mM-1 s-1 for ferri-Ssc (pH 7.6, 37°C) [da Silva 2012]; 4400 mM-1 s-1 for ferri-TpIc3 (pH 7.6, 37°C) [da Silva 2012]; 88000 mM-1 s-1 for Ferricytochrome c-553 (pH 7.6, 37°C) [da Silva 2012]
Specific activity in Desulfovibrio desulfuricans: 0.019 µmol/min/mg (FDH specific activity of Desulfovibrio desulfuricans cells grown on 40 mM lactate and 28 mM nitrate as electron acceptors, pH 7.6, 37°C) [da Silva 2012]; 0.034 µmol/min/mg (FDH specific activity of Desulfovibrio desulfuricans cells grown on 40 mM formate and 38 mM sulfate as electron acceptors, pH 7.6, 37°C) [da Silva 2012]; 0.097 µmol/min/mg (FDH specific activity of Desulfovibrio desulfuricans cells grown on 40 mM lactate and 38 mM sulfate as electron acceptors, pH 7.6, 37°C) [da Silva 2012]; 0.14 µmol/min/mg (FDH specific activity of Desulfovibrio desulfuricans cells grown on 40 mM formate and 28 mM nitrate as electron acceptors, pH 7.6, 37°C) [da Silva 2012]
Expression in Desulfovibrio desulfuricans: up-regulated (results indicate that FDH is more highly expressed in formate/nitrate-grown cells and that formate is a preferred electron donor for growth with nitrate, in contrast, the FDH activity of formate/sulfate-grown cells is low) [da Silva 2012]
Localisation in Desulfovibrio desulfuricans: periplasm [da Silva 2012]
Names used in Desulfovibrio desulfuricans: FDH [da Silva 2012]; FdhABC3 [da Silva 2012]

Protein in Desulfovibrio vulgaris G200: overproducing the enzyme [Sebban-Kreuzer 1998b]
Substrates and products in Desulfovibrio vulgaris G200: formate + ferricytochrome c-553 => CO2 + ferrocytochrome c-553 [Sebban-Kreuzer 1998b]

Protein in Desulfovibrio vulgaris Hildenborough: studied in [ElAntak 2005]
Substrates and products in Desulfovibrio vulgaris Hildenborough: formate + ferricytochrome c-553 -> CO2 + ferrocytochrome c-553 (the FDH2C subunit is needed for the reduction of ferricytochrome c-553) [ElAntak 2005]

References:
[Yagi 1979] Yagi, T. Purification and properties of cytochrome c-553, an electron acceptor for formate dehydrogenase of Desulfovibrio vulgaris, Miyazaki (1979), Biochim. Biophys. Acta, 548, 96-105.
[Yagi 1969] Yagi, T. Formate: cytochrome oxidoreductase of Desulfovibrio vulgaris (1969), J. Biochem., 66, 473-478.
[Sebban-Kreuzer 1998a] Sebban-Kreuzer, C.; Dolla, A.; Guerlesquin, F. The formate dehydrogenase-cytochrome c553 complex from Desulovibrio vulgaris Hildenborough (1998), Eur. J. Biochem., 253, 645-652.
[Sebban-Kreuzer 1998b] Sebban-Kreuzer, C.; Blackledge, M.; Dolla, A.; Marion, D.; Guerlesquin, F. Tyrosine 64 of cytochrome c553 is required for electron exchange with formate dehydrogenase in Desulfovibrio vulgaris Hildenborough (1998), Biochemistry, 37, 8331-8340.
[ElAntak 2005] ElAntak, L.; Dolla, A.; Durand, M.C.; Bianco, P.; Guerlesquin, F. Role of the tetrahemic subunit in Desulfovibrio vulgaris hildenborough formate dehydrogenase (2005), Biochemistry, 44, 14828-14834.
[da Silva 2012] da Silva, S.M.; Pacheco, I.; Pereira, I.A. Electron transfer between periplasmic formate dehydrogenase and cytochromes c in Desulfovibrio desulfuricans ATCC 27774 (2012), J. Biol. Inorg. Chem., 17, 831-838.